Organism: Danio rerio
Source: miRTarBase
Content: experimentally tested microRNA to target interactions; genes are those of the organism named

Repressed targets with strong evidence (2):
- vegfaa (vascular endothelial growth factor Aa): ELISA, Luciferase reporter assay, Northern blot, qRT-PCR, Western blot (site AAACCUAGGGAAGAACAUUCCU, AUCAGUGACUUUUGACAUUCCA); PMID 23132244
- jun (Jun proto-oncogene, AP-1 transcription factor subunit): Western blot (site UGGAAUGUAAGGAAGUGUGUGG); PMID 22615492

microRNA: dre-miR-206-3p
